2,2-Dimethyl-3-[4-(acetyloxy)phenyl]-4-ethyl-2H-1-benzopyran-7-ol acetate
KEGG compound C15050
Also called: 4-Ethyl-3-(p-hydroxyphenyl)-2,2-dimethyl-2H-1-benzopyran-7-ol diacetate

Properties:
Formula: C23H24O5
Exact mass: 380.1624
Mol weight: 380.4337

Cross-references:
PubChem: 17396047
ChEBI: 79570
NIKKAJI: J2.791.771B
